CKLF-like MARVEL transmembrane domain-containing protein 3
KEGG ortholog K28041
Symbol: CMTM3

[Genes in model organisms]
  Homo sapiens (human): CMTM3
  Mus musculus (house mouse): Cmtm3
  Rattus norvegicus (rat): Cmtm3
